ADIPOR1: pathway-derived functional interactions
Reactome functional interaction network. Organism: Homo sapiens.

ADIPOR1 is acted on by [expression control] EP300, PPARA, PPARG.
ADIPOR1 is functionally linked, without direction, to [same complex, shared input] ADIPOQ.
ADIPOR1 is functionally linked, without direction, to [same complex] ADIPOR2.